PPI network was constructed using STRING to visualize the interactions among the 140 shared targets between Chrysin and breast cancer
Network pharmacology unveils the intricate molecular landscape of Chrysin in breast cancer therapeutics. Jianping Ma, et al. Discov Oncol. 2025 Dec;16(NA). PMC11847756, F2

The PPI network was constructed using STRING to visualize the interactions among the 140 shared targets between Chrysin and breast cancer. Each node represents a protein, while the edges indicate predicted interactions. The network highlights several key hub proteins, including TP53, JUN, AKT1, and STAT3, which are central to breast cancer-related pathways

Text mining of the figure suggests these Homo sapiens genes: MIF, NOS2, CXCL10, FOXP3, ADAM17, PRSS1, MMP1, SHBG, ABCC2, STS, HSD17B1, SULT1A1, CYP2A6, PPARA, AFP, CYP1B1, ABCC1, AHR, RELA, MMP7, MMP2, STAT3, ABCB1, JUN, NFKBIA, SMAD3, PLAU, CTNNB1, GSK3B, FGFR1, RHOA, XIAP, TP73, AURKA, CTNNA1, CDKN2C, PCNA, POT1, DUSP16, TFF1
